MNXR154544: Transport of AlaLysThr, Extracellular

Reaction: PMF (MNXM01) [side 1] + Alanyl-Lysine-Threonine (MNXM744603) [side 1] = PMF (MNXM01) [side 2] + Alanyl-Lysine-Threonine (MNXM744603) [side 2]
Mass and charge balanced. Transport between compartments.

The same reaction in each source database:
- BiGG ALALYSTHRt (Transport of AlaLysThr, Extracellular): H+ [cytosol] + Alanyl-Lysine-Threonine [cytosol] = H+ [extracellular] + Alanyl-Lysine-Threonine [extracellular]
- VMH ALALYSTHRt: h [extracellular] + Alanyl-Lysine-Threonine [extracellular] => h [cytosol] + Alanyl-Lysine-Threonine [cytosol]
